D-phenylglycine degradation

Organisms with evidence: Pseudomonas putida, Antirrhinum majus, Arabidopsis thaliana
Source: MetaCyc
The source copy stores no step order; order and directions below are inferred from shared metabolites.

Identifier: PWY-8161
Pathway class: Aromatic Compound Degradation
Expected taxonomic range: Bacteria

Steps:
1. 2-oxoglutarate + D-phenylglycine <=> L-glutamate + phenylglyoxylate (EC 2.6.1.72; RXN-21531)
   enzyme: D-phenylglycine aminotransferase, gene not recorded
2. phenylglyoxylate + H+ => benzaldehyde + CO2 (EC 4.1.1.7; BENZOYLFORMATE-DECARBOXYLASE-RXN)
   enzyme: benzoylformate carboxy-lyase [Pseudomonas putida], encoded by mdlC (P20906)
3. benzaldehyde + H2O + NAD+ <=> benzoate + NADH + 2 H+ (EC 1.2.1.28; BENZALDEHYDE-DEHYDROGENASE-NAD+-RXN)
   enzyme: benzaldehyde dehydrogenase, gene not recorded; inhibited by Cu2+
   enzyme: benzaldehyde dehydrogenase [Pseudomonas putida], encoded by ntnC (O52642), xylC (P43503)
   enzyme: benzaldehyde dehydrogenase, gene not recorded; inhibited by benzaldehyde
   enzyme: 4-hydroxybenzaldehyde dehydrogenase [Antirrhinum majus], encoded by BALDH
   enzyme: 4-hydroxybenzaldehyde dehydrogenase [Arabidopsis thaliana], encoded by AAO4

Genes (5): mdlC, ntnC, xylC, BALDH, AAO4
